# Follicle-stimulating hormone receptor (gene FSHR, UniProt P23945, HMDBP02692, locus 2p21-p16); also called FSH-R, Follitropin receptor

Organism: Homo sapiens
Type: enzyme
Location: Cell membrane; Multi-pass membrane protein
General function: Involved in G-protein coupled receptor protein signaling pathway
Specific function: Receptor for follicle-stimulating hormone. The activity of this receptor is mediated by G proteins which activate adenylate cyclase
Domains: LRRNT (PF01462), 7tm_1 (PF00001), LRR_1 (PF00560)

## Associated metabolites
Suramin (PMID 18991754, 17552360)

## Pathways
Intracellular Signalling Through FSH Receptor and Follicle Stimulating Hormone (SMP00333); Vasopressin Regulation of Water Homeostasis (SMP00322)

## Gene Ontology
Component: integral to membrane; intrinsic to membrane; membrane part; cell part
Function: g-protein coupled receptor activity; protein-hormone receptor activity; follicle-stimulating hormone receptor activity; transmembrane receptor activity; receptor activity; signal transducer activity; molecular transducer activity; protein binding; binding
Process: g-protein coupled receptor protein signaling pathway; cell surface receptor linked signaling pathway; signaling pathway; signaling

## References
PMID 14702039, PMID 15815621, PMID 15489334, PMID 10391209, PMID 8747461, PMID 1709010, PMID 1322283, PMID 1301382, PMID 1359889, PMID 7926278, PMID 7916967, PMID 15662415, PMID 7553856, PMID 9100567, PMID 8636335, PMID 9851774, PMID 9769327, PMID 10551778, PMID 12059813, PMID 11889179, PMID 12571157, PMID 12915623, PMID 12930927, PMID 12930928, PMID 15080154, PMID 16278261, PMID 17721928